potassium chromate(VI) (part 10 of 10)
Homo sapiens, Comparative Toxicogenomics Database, MeSH C027373

- 2-morpholin-4-yl-6-thianthren-1-yl-pyran-4-one inhibits the reaction [potassium chromate(VI) results in increased expression of TRIM28 protein modified form] (PMID 25977998)
- Ascorbic Acid inhibits the reaction [potassium chromate(VI) results in increased expression of TRIM28 protein modified form] (PMID 25977998)
- [potassium chromate(VI) co-treated with epigallocatechin gallate] results in decreased expression of TRIM37 mRNA (PMID 22079256)
- [potassium chromate(VI) co-treated with epigallocatechin gallate] results in decreased expression of TRIM44 mRNA (PMID 22079256)
- [potassium chromate(VI) co-treated with epigallocatechin gallate] results in increased expression of TRIM46 mRNA (PMID 22079256)
- [potassium chromate(VI) co-treated with epigallocatechin gallate] results in decreased expression of TRIM5 mRNA (PMID 22079256)
- [potassium chromate(VI) co-treated with epigallocatechin gallate] results in decreased expression of TRIM59 mRNA (PMID 22079256)
- [potassium chromate(VI) co-treated with epigallocatechin gallate] results in decreased expression of TRIOBP mRNA (PMID 22079256)
- [potassium chromate(VI) co-treated with epigallocatechin gallate] results in decreased expression of TRIP13 mRNA (PMID 22079256)
- [potassium chromate(VI) co-treated with epigallocatechin gallate] results in decreased expression of TRMT10A mRNA (PMID 22079256)
- [potassium chromate(VI) co-treated with epigallocatechin gallate] results in decreased expression of TRMT2B mRNA (PMID 22079256)
- [potassium chromate(VI) co-treated with epigallocatechin gallate] results in decreased expression of TRPC4AP mRNA (PMID 22079256)
- [potassium chromate(VI) co-treated with epigallocatechin gallate] results in increased expression of TRPV1 mRNA (PMID 22079256)
- [potassium chromate(VI) co-treated with epigallocatechin gallate] results in increased expression of TSC22D2 mRNA (PMID 22079256)
- [potassium chromate(VI) co-treated with epigallocatechin gallate] results in decreased expression of TSPAN15 mRNA (PMID 22079256)
- [potassium chromate(VI) co-treated with epigallocatechin gallate] results in decreased expression of TSPAN18 mRNA (PMID 22079256)
- [potassium chromate(VI) co-treated with epigallocatechin gallate] results in decreased expression of TSPAN5 mRNA (PMID 22079256)
- [potassium chromate(VI) co-treated with epigallocatechin gallate] results in increased expression of TSR1 mRNA (PMID 22079256)
- [potassium chromate(VI) co-treated with epigallocatechin gallate] results in increased expression of TSR2 mRNA (PMID 22079256)
- [potassium chromate(VI) co-treated with epigallocatechin gallate] results in decreased expression of TTC27 mRNA (PMID 22079256)
- [potassium chromate(VI) co-treated with epigallocatechin gallate] results in decreased expression of TTC8 mRNA (PMID 22079256)
- [potassium chromate(VI) co-treated with epigallocatechin gallate] results in decreased expression of TTK mRNA (PMID 22079256)
- [potassium chromate(VI) co-treated with epigallocatechin gallate] results in decreased expression of TTLL1 mRNA (PMID 22079256)
- [potassium chromate(VI) co-treated with epigallocatechin gallate] results in decreased expression of TUBD1 mRNA (PMID 22079256)
- [potassium chromate(VI) co-treated with epigallocatechin gallate] results in decreased expression of TUBGCP5 mRNA (PMID 22079256)
- [potassium chromate(VI) co-treated with epigallocatechin gallate] results in increased expression of TUFM mRNA (PMID 22079256)
- [potassium chromate(VI) co-treated with epigallocatechin gallate] results in decreased expression of TULP4 mRNA (PMID 22079256)
- [potassium chromate(VI) co-treated with epigallocatechin gallate] results in increased expression of TWNK mRNA (PMID 22079256)
- [potassium chromate(VI) co-treated with epigallocatechin gallate] results in increased expression of TXNL4B mRNA (PMID 22079256)
- [potassium chromate(VI) co-treated with epigallocatechin gallate] results in decreased expression of UACA mRNA (PMID 22079256)
- [potassium chromate(VI) co-treated with epigallocatechin gallate] results in decreased expression of UBA3 mRNA (PMID 22079256)
- [potassium chromate(VI) co-treated with epigallocatechin gallate] results in decreased expression of UBA7 mRNA (PMID 22079256)
- [potassium chromate(VI) co-treated with epigallocatechin gallate] results in increased expression of UBALD2 mRNA (PMID 22079256)
- [potassium chromate(VI) co-treated with epigallocatechin gallate] results in decreased expression of UBE2D4 mRNA (PMID 22079256)
- [potassium chromate(VI) co-treated with epigallocatechin gallate] results in decreased expression of UBE2Q2 mRNA (PMID 22079256)
- [potassium chromate(VI) co-treated with epigallocatechin gallate] results in decreased expression of UBE2Z mRNA (PMID 22079256)
- [potassium chromate(VI) co-treated with epigallocatechin gallate] results in increased expression of UBFD1 mRNA (PMID 22079256)
- [potassium chromate(VI) co-treated with epigallocatechin gallate] results in increased expression of UBQLN2 mRNA (PMID 22079256)
- [potassium chromate(VI) co-treated with epigallocatechin gallate] results in increased expression of UBQLN4 mRNA (PMID 22079256)
- [potassium chromate(VI) co-treated with epigallocatechin gallate] results in decreased expression of UBR1 mRNA (PMID 22079256)
- [potassium chromate(VI) co-treated with epigallocatechin gallate] results in decreased expression of UBR2 mRNA (PMID 22079256)
- [potassium chromate(VI) co-treated with epigallocatechin gallate] results in decreased expression of UBR3 mRNA (PMID 22079256)
- [potassium chromate(VI) co-treated with epigallocatechin gallate] results in decreased expression of UBTF mRNA (PMID 22079256)
- [potassium chromate(VI) co-treated with epigallocatechin gallate] results in decreased expression of UFL1 mRNA (PMID 22079256)
- [potassium chromate(VI) co-treated with epigallocatechin gallate] results in decreased expression of UGCG mRNA (PMID 22079256)
- [potassium chromate(VI) co-treated with epigallocatechin gallate] results in decreased expression of ULK3 mRNA (PMID 22079256)
- [potassium chromate(VI) co-treated with epigallocatechin gallate] results in decreased expression of UNC50 mRNA (PMID 22079256)
- [potassium chromate(VI) co-treated with epigallocatechin gallate] results in increased expression of UPF3B mRNA (PMID 22079256)
- [potassium chromate(VI) co-treated with epigallocatechin gallate] results in decreased expression of UPRT mRNA (PMID 22079256)
- [potassium chromate(VI) co-treated with epigallocatechin gallate] results in decreased expression of UQCC2 mRNA (PMID 22079256)
- [potassium chromate(VI) co-treated with epigallocatechin gallate] results in increased expression of UQCRB mRNA (PMID 22079256)
- [potassium chromate(VI) co-treated with epigallocatechin gallate] results in decreased expression of USP13 mRNA (PMID 22079256)
- [potassium chromate(VI) co-treated with epigallocatechin gallate] results in decreased expression of USP24 mRNA (PMID 22079256)
- [potassium chromate(VI) co-treated with epigallocatechin gallate] results in decreased expression of USP25 mRNA (PMID 22079256)
- [potassium chromate(VI) co-treated with epigallocatechin gallate] results in decreased expression of USP32 mRNA (PMID 22079256)
- [potassium chromate(VI) co-treated with epigallocatechin gallate] results in decreased expression of USP34 mRNA (PMID 22079256)
- [potassium chromate(VI) co-treated with epigallocatechin gallate] results in increased expression of USP36 mRNA (PMID 22079256)
- [potassium chromate(VI) co-treated with epigallocatechin gallate] results in decreased expression of USP6NL mRNA (PMID 22079256)
- [potassium chromate(VI) co-treated with epigallocatechin gallate] results in decreased expression of USP9X mRNA (PMID 22079256)
- [potassium chromate(VI) co-treated with epigallocatechin gallate] results in increased expression of UTP14A mRNA (PMID 22079256)
- [potassium chromate(VI) co-treated with epigallocatechin gallate] results in increased expression of UTP3 mRNA (PMID 22079256)
- [potassium chromate(VI) co-treated with epigallocatechin gallate] results in decreased expression of UTP6 mRNA (PMID 22079256)
- [potassium chromate(VI) co-treated with epigallocatechin gallate] results in decreased expression of UTRN mRNA (PMID 22079256)
- [potassium chromate(VI) co-treated with epigallocatechin gallate] results in decreased expression of UVRAG mRNA (PMID 22079256)
- [potassium chromate(VI) co-treated with epigallocatechin gallate] results in decreased expression of VAMP8 mRNA (PMID 22079256)
- [potassium chromate(VI) co-treated with epigallocatechin gallate] results in decreased expression of VANGL1 mRNA (PMID 22079256)
- [potassium chromate(VI) co-treated with epigallocatechin gallate] results in decreased expression of VAV2 mRNA (PMID 22079256)
- VCP mRNA affects the susceptibility to potassium chromate(VI) (PMID 22144121)
- [potassium chromate(VI) co-treated with epigallocatechin gallate] results in increased expression of VCPKMT mRNA (PMID 22079256)
- [potassium chromate(VI) co-treated with epigallocatechin gallate] results in increased expression of VDAC2 mRNA (PMID 22079256)
- [potassium chromate(VI) co-treated with epigallocatechin gallate] results in increased expression of VEGFA mRNA (PMID 22079256)
- [potassium chromate(VI) co-treated with epigallocatechin gallate] results in decreased expression of VKORC1L1 mRNA (PMID 22079256)
- [potassium chromate(VI) co-treated with epigallocatechin gallate] results in decreased expression of VMA12 mRNA (PMID 22079256)
- [potassium chromate(VI) co-treated with epigallocatechin gallate] results in decreased expression of VPS13A mRNA (PMID 22079256)
- [potassium chromate(VI) co-treated with epigallocatechin gallate] results in decreased expression of VPS13B mRNA (PMID 22079256)
- [potassium chromate(VI) co-treated with epigallocatechin gallate] results in decreased expression of VPS13C mRNA (PMID 22079256)
- [potassium chromate(VI) co-treated with epigallocatechin gallate] results in decreased expression of VPS13D mRNA (PMID 22079256)
- [potassium chromate(VI) co-treated with epigallocatechin gallate] results in decreased expression of VPS25 mRNA (PMID 22079256)
- [potassium chromate(VI) co-treated with epigallocatechin gallate] results in decreased expression of VPS33B mRNA (PMID 22079256)
- [potassium chromate(VI) co-treated with epigallocatechin gallate] results in decreased expression of VPS50 mRNA (PMID 22079256)
- [potassium chromate(VI) co-treated with epigallocatechin gallate] results in decreased expression of VPS54 mRNA (PMID 22079256)
- [potassium chromate(VI) co-treated with epigallocatechin gallate] results in decreased expression of VPS8 mRNA (PMID 22079256)
- [potassium chromate(VI) co-treated with epigallocatechin gallate] results in decreased expression of VRK1 mRNA (PMID 22079256)
- [potassium chromate(VI) co-treated with epigallocatechin gallate] results in increased expression of WARS1 mRNA (PMID 22079256)
- [potassium chromate(VI) co-treated with epigallocatechin gallate] results in decreased expression of WARS2 mRNA (PMID 22079256)
- [potassium chromate(VI) co-treated with epigallocatechin gallate] results in increased expression of WASF2 mRNA (PMID 22079256)
- [potassium chromate(VI) co-treated with epigallocatechin gallate] results in decreased expression of WASHC4 mRNA (PMID 22079256)
- [potassium chromate(VI) co-treated with epigallocatechin gallate] results in decreased expression of WASHC5 mRNA (PMID 22079256)
- [potassium chromate(VI) co-treated with epigallocatechin gallate] results in decreased expression of WBP4 mRNA (PMID 22079256)
- [potassium chromate(VI) co-treated with epigallocatechin gallate] results in decreased expression of WDFY2 mRNA (PMID 22079256)
- [potassium chromate(VI) co-treated with epigallocatechin gallate] results in decreased expression of WDFY3 mRNA (PMID 22079256)
- [potassium chromate(VI) co-treated with epigallocatechin gallate] results in decreased expression of WDHD1 mRNA (PMID 22079256)
- [potassium chromate(VI) co-treated with epigallocatechin gallate] results in decreased expression of WDR12 mRNA (PMID 22079256)
- [potassium chromate(VI) co-treated with epigallocatechin gallate] results in decreased expression of WDR19 mRNA (PMID 22079256)
- [potassium chromate(VI) co-treated with epigallocatechin gallate] results in decreased expression of WDR25 mRNA (PMID 22079256)
- [potassium chromate(VI) co-treated with epigallocatechin gallate] results in decreased expression of WDR4 mRNA (PMID 22079256)
- [potassium chromate(VI) co-treated with epigallocatechin gallate] results in decreased expression of WDR44 mRNA (PMID 22079256)
- [potassium chromate(VI) co-treated with epigallocatechin gallate] results in decreased expression of WDR7 mRNA (PMID 22079256)
- [potassium chromate(VI) co-treated with epigallocatechin gallate] results in decreased expression of WDR70 mRNA (PMID 22079256)
- [potassium chromate(VI) co-treated with epigallocatechin gallate] results in decreased expression of WNT5A mRNA (PMID 22079256)
- [potassium chromate(VI) co-treated with epigallocatechin gallate] results in decreased expression of WWP1 mRNA (PMID 22079256)
- [potassium chromate(VI) co-treated with epigallocatechin gallate] results in decreased expression of XPO1 mRNA (PMID 22079256)
- [potassium chromate(VI) co-treated with epigallocatechin gallate] results in decreased expression of XPO6 mRNA (PMID 22079256)
- [potassium chromate(VI) co-treated with epigallocatechin gallate] results in decreased expression of XPR1 mRNA (PMID 22079256)
- epigallocatechin gallate inhibits the reaction [potassium chromate(VI) results in decreased expression of XRCC4 mRNA] (PMID 22079256)
- [potassium chromate(VI) co-treated with epigallocatechin gallate] results in decreased expression of XRCC4 mRNA (PMID 22079256)
- [potassium chromate(VI) co-treated with epigallocatechin gallate] results in decreased expression of XYLB mRNA (PMID 22079256)
- [potassium chromate(VI) co-treated with epigallocatechin gallate] results in decreased expression of XYLT2 mRNA (PMID 22079256)
- [potassium chromate(VI) co-treated with epigallocatechin gallate] results in decreased expression of YAE1 mRNA (PMID 22079256)
- [potassium chromate(VI) co-treated with epigallocatechin gallate] results in increased expression of YARS1 mRNA (PMID 22079256)
- [potassium chromate(VI) co-treated with epigallocatechin gallate] results in increased expression of YBX1P2 mRNA (PMID 22079256)
- [potassium chromate(VI) co-treated with epigallocatechin gallate] results in decreased expression of YEATS4 mRNA (PMID 22079256)
- [potassium chromate(VI) co-treated with epigallocatechin gallate] results in decreased expression of YIPF4 mRNA (PMID 22079256)
- [potassium chromate(VI) co-treated with epigallocatechin gallate] results in increased expression of YRDC mRNA (PMID 22079256)
- [potassium chromate(VI) co-treated with epigallocatechin gallate] results in increased expression of YTHDC1 mRNA (PMID 22079256)
- [potassium chromate(VI) co-treated with epigallocatechin gallate] results in decreased expression of YTHDC2 mRNA (PMID 22079256)
- [potassium chromate(VI) co-treated with epigallocatechin gallate] results in increased expression of YTHDF1 mRNA (PMID 22079256)
- [potassium chromate(VI) co-treated with epigallocatechin gallate] results in increased expression of YWHAG mRNA (PMID 22079256)
- [potassium chromate(VI) co-treated with epigallocatechin gallate] results in decreased expression of ZBED10P mRNA (PMID 22079256)
- [potassium chromate(VI) co-treated with epigallocatechin gallate] results in decreased expression of ZBTB38 mRNA (PMID 22079256)
- [potassium chromate(VI) co-treated with epigallocatechin gallate] results in decreased expression of ZC2HC1A mRNA (PMID 22079256)
- [potassium chromate(VI) co-treated with epigallocatechin gallate] results in increased expression of ZCCHC3 mRNA (PMID 22079256)
- [potassium chromate(VI) co-treated with epigallocatechin gallate] results in decreased expression of ZCCHC9 mRNA (PMID 22079256)
- [potassium chromate(VI) co-treated with epigallocatechin gallate] results in decreased expression of ZDHHC13 mRNA (PMID 22079256)
- [potassium chromate(VI) co-treated with epigallocatechin gallate] results in decreased expression of ZDHHC16 mRNA (PMID 22079256)
- [potassium chromate(VI) co-treated with epigallocatechin gallate] results in increased expression of ZFAND2A mRNA (PMID 22079256)
- [potassium chromate(VI) co-treated with epigallocatechin gallate] results in decreased expression of ZFAND6 mRNA (PMID 22079256)
- [potassium chromate(VI) co-treated with epigallocatechin gallate] results in increased expression of ZFAS1 mRNA (PMID 22079256)
- [potassium chromate(VI) co-treated with epigallocatechin gallate] results in decreased expression of ZFAT mRNA (PMID 22079256)
- [potassium chromate(VI) co-treated with epigallocatechin gallate] results in increased expression of ZFP36L2 mRNA (PMID 22079256)
- [potassium chromate(VI) co-treated with epigallocatechin gallate] results in decreased expression of ZFYVE16 mRNA (PMID 22079256)
- [potassium chromate(VI) co-treated with epigallocatechin gallate] results in decreased expression of ZFYVE19 mRNA (PMID 22079256)
- [potassium chromate(VI) co-treated with epigallocatechin gallate] results in decreased expression of ZHX3 mRNA (PMID 22079256)
- [potassium chromate(VI) co-treated with epigallocatechin gallate] results in increased expression of ZKSCAN1 mRNA (PMID 22079256)
- [potassium chromate(VI) co-treated with epigallocatechin gallate] results in decreased expression of ZMIZ1 mRNA (PMID 22079256)
- [potassium chromate(VI) co-treated with epigallocatechin gallate] results in decreased expression of ZMYM2 mRNA (PMID 22079256)
- [potassium chromate(VI) co-treated with epigallocatechin gallate] results in decreased expression of ZMYM4 mRNA (PMID 22079256)
- [potassium chromate(VI) co-treated with epigallocatechin gallate] results in decreased expression of ZMYND8 mRNA (PMID 22079256)
- [potassium chromate(VI) co-treated with epigallocatechin gallate] results in increased expression of ZNF12 mRNA (PMID 22079256)
- [potassium chromate(VI) co-treated with epigallocatechin gallate] results in increased expression of ZNF14 mRNA (PMID 22079256)
- [potassium chromate(VI) co-treated with epigallocatechin gallate] results in increased expression of ZNF160 mRNA (PMID 22079256)
- [potassium chromate(VI) co-treated with epigallocatechin gallate] results in decreased expression of ZNF217 mRNA (PMID 22079256)
- [potassium chromate(VI) co-treated with epigallocatechin gallate] results in decreased expression of ZNF252P mRNA (PMID 22079256)
- [potassium chromate(VI) co-treated with epigallocatechin gallate] results in decreased expression of ZNF280C mRNA (PMID 22079256)
- [potassium chromate(VI) co-treated with epigallocatechin gallate] results in decreased expression of ZNF280D mRNA (PMID 22079256)
- [potassium chromate(VI) co-treated with epigallocatechin gallate] results in decreased expression of ZNF287 mRNA (PMID 22079256)
- [potassium chromate(VI) co-treated with epigallocatechin gallate] results in increased expression of ZNF296 mRNA (PMID 22079256)
- [potassium chromate(VI) co-treated with epigallocatechin gallate] results in decreased expression of ZNF302 mRNA (PMID 22079256)
- [potassium chromate(VI) co-treated with epigallocatechin gallate] results in decreased expression of ZNF32 mRNA (PMID 22079256)
- [potassium chromate(VI) co-treated with epigallocatechin gallate] results in decreased expression of ZNF354A mRNA (PMID 22079256)
- [potassium chromate(VI) co-treated with epigallocatechin gallate] results in increased expression of ZNF367 mRNA (PMID 22079256)
- [potassium chromate(VI) co-treated with epigallocatechin gallate] results in increased expression of ZNF37A mRNA (PMID 22079256)
- [potassium chromate(VI) co-treated with epigallocatechin gallate] results in decreased expression of ZNF382 mRNA (PMID 22079256)
- [potassium chromate(VI) co-treated with epigallocatechin gallate] results in increased expression of ZNF408 mRNA (PMID 22079256)
- [potassium chromate(VI) co-treated with epigallocatechin gallate] results in decreased expression of ZNF429 mRNA (PMID 22079256)
- [potassium chromate(VI) co-treated with epigallocatechin gallate] results in decreased expression of ZNF438 mRNA (PMID 22079256)
- [potassium chromate(VI) co-treated with epigallocatechin gallate] results in increased expression of ZNF442 mRNA (PMID 22079256)
- [potassium chromate(VI) co-treated with epigallocatechin gallate] results in increased expression of ZNF473 mRNA (PMID 22079256)
- [potassium chromate(VI) co-treated with epigallocatechin gallate] results in decreased expression of ZNF485 mRNA (PMID 22079256)
- [potassium chromate(VI) co-treated with epigallocatechin gallate] results in decreased expression of ZNF512B mRNA (PMID 22079256)
- [potassium chromate(VI) co-treated with epigallocatechin gallate] results in decreased expression of ZNF518A mRNA (PMID 22079256)
- [potassium chromate(VI) co-treated with epigallocatechin gallate] results in increased expression of ZNF551 mRNA (PMID 22079256)
- [potassium chromate(VI) co-treated with epigallocatechin gallate] results in increased expression of ZNF57 mRNA (PMID 22079256)
- [potassium chromate(VI) co-treated with epigallocatechin gallate] results in increased expression of ZNF574 mRNA (PMID 22079256)
- [potassium chromate(VI) co-treated with epigallocatechin gallate] results in decreased expression of ZNF583 mRNA (PMID 22079256)
- [potassium chromate(VI) co-treated with epigallocatechin gallate] results in decreased expression of ZNF609 mRNA (PMID 22079256)
- [potassium chromate(VI) co-treated with epigallocatechin gallate] results in increased expression of ZNF622 mRNA (PMID 22079256)
- [potassium chromate(VI) co-treated with epigallocatechin gallate] results in decreased expression of ZNF623 mRNA (PMID 22079256)
- [potassium chromate(VI) co-treated with epigallocatechin gallate] results in decreased expression of ZNF624 mRNA (PMID 22079256)
- [potassium chromate(VI) co-treated with epigallocatechin gallate] results in decreased expression of ZNF641 mRNA (PMID 22079256)
- [potassium chromate(VI) co-treated with epigallocatechin gallate] results in decreased expression of ZNF678 mRNA (PMID 22079256)
- [potassium chromate(VI) co-treated with epigallocatechin gallate] results in decreased expression of ZNF681 mRNA (PMID 22079256)
- [potassium chromate(VI) co-treated with epigallocatechin gallate] results in decreased expression of ZNF691 mRNA (PMID 22079256)
- [potassium chromate(VI) co-treated with epigallocatechin gallate] results in increased expression of ZNF77 mRNA (PMID 22079256)
- [potassium chromate(VI) co-treated with epigallocatechin gallate] results in increased expression of ZNF791 mRNA (PMID 22079256)
- [potassium chromate(VI) co-treated with epigallocatechin gallate] results in decreased expression of ZNF804A mRNA (PMID 22079256)
- [potassium chromate(VI) co-treated with epigallocatechin gallate] results in decreased expression of ZNF827 mRNA (PMID 22079256)
- [potassium chromate(VI) co-treated with epigallocatechin gallate] results in increased expression of ZNF830 mRNA (PMID 22079256)
- [potassium chromate(VI) co-treated with epigallocatechin gallate] results in decreased expression of ZNF85 mRNA (PMID 22079256)
- [potassium chromate(VI) co-treated with epigallocatechin gallate] results in decreased expression of ZRANB3 mRNA (PMID 22079256)
- [potassium chromate(VI) co-treated with epigallocatechin gallate] results in increased expression of ZRSR2P1 mRNA (PMID 22079256)
- [potassium chromate(VI) co-treated with epigallocatechin gallate] results in increased expression of ZSCAN9 mRNA (PMID 22079256)
- [potassium chromate(VI) co-treated with epigallocatechin gallate] results in decreased expression of ZYG11B mRNA (PMID 22079256)

Effects on cell and tissue processes:
- [potassium chromate(VI) results in increased abundance of Chromates] which results in increased cell population proliferation, in Bronchi, Epithelial Cells, Cell Line, Transformed (PMID 32006662)
- potassium chromate(VI) results in increased cell population proliferation, in Bronchi, Epithelial Cells, Cell Line, Transformed (PMID 37061066)
- [potassium chromate(VI) results in increased abundance of Chromates] which results in increased glucose import, in Bronchi, Epithelial Cells, Cell Line, Transformed (PMID 32006662)
- [[potassium chromate(VI) results in increased abundance of Chromates] which results in increased glucose import] which results in increased uptake of 2-(N-(7-nitrobenz-2-oxa-1,3-diazol-4-yl)amino)-2-deoxyglucose, in Bronchi, Epithelial Cells, Cell Line, Transformed (PMID 32006662)
- [potassium chromate(VI) results in increased abundance of Chromates] which affects lactate metabolic process, in Bronchi, Epithelial Cells, Cell Line, Transformed (PMID 32006662)
- [[potassium chromate(VI) results in increased abundance of Chromates] which affects lactate metabolic process] which results in increased abundance of Lactic Acid, in Bronchi, Epithelial Cells, Cell Line, Transformed (PMID 32006662)
- Rotenone promotes the reaction [[[potassium chromate(VI) results in increased abundance of Chromates] which affects lactate metabolic process] which results in increased abundance of Lactic Acid], in Bronchi, Epithelial Cells, Cell Line, Transformed (PMID 32006662)
- 2-(2,6-dimethylmorpholin-4-yl)-N-(5-(6-morpholin-4-yl-4-oxo-4H-pyran-2-yl)-9H-thioxanthen-2-yl)acetamide promotes the reaction [potassium chromate(VI) results in increased negative regulation of mitotic cell cycle], in Lung, Fibroblasts, Cell Line (PMID 25977998)
- potassium chromate(VI) results in increased negative regulation of mitotic cell cycle, in Lung, Fibroblasts, Cell Line (PMID 25977998)
- 2-(2,6-dimethylmorpholin-4-yl)-N-(5-(6-morpholin-4-yl-4-oxo-4H-pyran-2-yl)-9H-thioxanthen-2-yl)acetamide promotes the reaction [potassium chromate(VI) results in increased positive regulation of cell death], in Lung, Cell Line, Tumor (PMID 25977998)
- Ascorbic Acid inhibits the reaction [2-(2,6-dimethylmorpholin-4-yl)-N-(5-(6-morpholin-4-yl-4-oxo-4H-pyran-2-yl)-9H-thioxanthen-2-yl)acetamide promotes the reaction [potassium chromate(VI) results in increased positive regulation of cell death]], in Lung, Cell Line, Tumor (PMID 25977998)
- potassium chromate(VI) results in increased positive regulation of cell death, in Lung, Cell Line, Tumor (PMID 25977998)
- potassium chromate(VI) results in increased positive regulation of epithelial to mesenchymal transition, in Bronchi, Epithelial Cells, Cell Line (PMID 22714537)
- potassium chromate(VI) affects RNA methylation, in Bronchi, Epithelial Cells, Cell Line, Transformed (PMID 37061066)
- [potassium chromate(VI) affects RNA methylation] which results in increased abundance of 6-methyladenine, in Bronchi, Epithelial Cells, Cell Line, Transformed (PMID 37061066)
